MNXR171730: reaction in the MetaNetX namespace

Reaction: 2 Fe(II)-[cytochrome b5] (MNXM1090125) + O2 (MNXM735438) + a 1-O-(9Z-octadecenyl)-2-acyl-sn-glycero-3-phosphoethanolamine (MNXM743561) = 2 Fe(III)-[cytochrome b5] (MNXM1090126) + a 1-O-(1Z,9Z-octadecadienyl)-2-acyl-sn-glycero-3-phosphoethanolamine (MNXM743558) + 2 H2O (WATER)
Not balanced or not checked.
Compounds:
- Fe(II)-[cytochrome b5] (MNXM1090125; rheaG:10438)
- O2 (MNXM735438; chebi:15379), O2, charge 0, SMILES O=O
- a 1-O-(9Z-octadecenyl)-2-acyl-sn-glycero-3-phosphoethanolamine (MNXM743561; chebi:145188), C24H47NO7P*, charge 0, SMILES [*]C(=O)O[C@H](COCCCCCCCC/C=C\CCCCCCCC)COP(=O)([O-])OCC[NH3+]
- Fe(III)-[cytochrome b5] (MNXM1090126; rheaG:10439)
- a 1-O-(1Z,9Z-octadecadienyl)-2-acyl-sn-glycero-3-phosphoethanolamine (MNXM743558; chebi:145183), C24H45NO7P*, charge 0, SMILES [*]C(=O)O[C@H](CO/C=C\CCCCCC/C=C\CCCCCCCC)COP(=O)([O-])OCC[NH3+]
- H2O (WATER; mnx:WATER), H2O, charge 0, SMILES [H]O[H]

The same reaction in each source database:
- Rhea 61968: a 1-O-(9Z-octadecenyl)-2-acyl-sn-glycero-3-phosphoethanolamine + 2 Fe(II)-[cytochrome b5] + O2 + 2 H(+) = a 1-O-(1Z,9Z-octadecadienyl)-2-acyl-sn-glycero-3-phosphoethanolamine + 2 Fe(III)-[cytochrome b5] + 2 H2O
